SynGO synapse annotation of Rpl14
GO-CAM causal activity model. Organism: Mus musculus.
Rationale: 18/5/2018 Pim rule: NAS_CPLX_1 rationale: Ribosomes are present in the axonal compartment (Fig.1, RL22 used as marker protein using the RiboTag mouse line; electron and fluorescence microscopy) and protein translation is shown to occur in this compartment (PMID:27321671). RL14 is a generally accepted constituent of the ribosome. No functions of RL14 are known independent from the ribosomal complex. Inference to term "translation (GO:0006412)" occurs_in "presynapse (GO:0098793)" is trivial. C_ref CC: SynGO ID #1681 ("presynaptic ribosome") P_inf CC: SynGO ID #3142 P_inf CC additional: - Bayes et al.(2012), PMID:23071613, TableS1, prep:psd - Collins et al.(2006), PMID:16635246, consensus, prep:psd - Distler et al.(2014), PMID:25211037, Table S1, prep:synapse Complex membership: RL14 protein is a fixed member of the 60S ribosomal subunit complex. - Shown in crystal structure (PMID:28138070, see Fig.1, name: el14) - GO annotations to "structural constituent of ribosome (GO:0003735)" (ISO and IEA). Experimental description: "In-depth protein profiling of the postsynaptic density from mouse hippocampus using data-independent acquisition proteomics."

Annotated activities:
1. activity of Rpl14 [author statement without traceable support: PMID 25211037]
   part of: translation at presynapse [PMID 25211037]

Gene products: Rpl14